Disease: Sphingomonas paucimobilis infection
KEGG disease H01166
Category: Bacterial infectious disease

Sphingomonas paucimobilis is a yellow-pigmented, non-fermentative, gram-negative bacillus found in water. This bacterium has  been reported to cause nosocomial infections and is considered to originate from contaminated hospital environment and equipment.

## Pathogens
  Sphingomonas paucimobilis

## Classification
  Genome-based classification of infectious diseases > Bacterial infections > Infections caused by alpha proteobacteria

## References
  Ryan MP and Adley CC. Sphingomonas paucimobilis: a persistent Gram-negative nosocomial infectious organism. J Hosp Infect 75:153-7 (2010) doi:10.1016/j.jhin.2010.03.007
  Toh HS et al. Risk factors associated with Sphingomonas paucimobilis infection. J Microbiol Immunol Infect 44:289-95 (2011) doi:10.1016/j.jmii.2010.08.007
  Mutlu M et al. Outbreak of Sphingomonas paucimobilis septicemia in a neonatal intensive care unit. Indian Pediatr 48:723-5 (2011) doi:10.1007/s13312-011-0114-x
  Ozdemir M et al. A rare cause of bacteremia in a pediatric patient with Down syndrome: Sphingomonas paucimobilis. Int J Med Sci 8:537-9 (2011) doi:10.7150/ijms.8.537
